Organism: Streptococcus pneumoniae (strain 70585)

Sub-pathway: L-glutamate 5-semialdehyde from L-glutamate
Step 1 of 2: Glutamate 5-kinase, gene proB (SP70585_0970), UniProt C1C6R3, EC 2.7.2.11
  L-glutamate + ATP = L-glutamyl 5-phosphate + ADP [RHEA:14877]
  Location: Cytoplasm
  Evidence for the pathway: by sequence model
Step 2 of 2: Gamma-glutamyl phosphate reductase, gene proA (SP70585_0971), UniProt C1C6R4, EC 1.2.1.41
  L-glutamate 5-semialdehyde + phosphate + NADP(+) = L-glutamyl 5-phosphate + NADPH + H(+) [RHEA:19541]
  Location: Cytoplasm
  Evidence for the pathway: by sequence model

Pathway: L-proline biosynthesis (amino-acid biosynthesis) in Streptococcus pneumoniae (strain 70585).
